Reaction: H2O + Nafamostat <-> p-Guanidinobenzoic acid + 6-Amidino-2-naphthol (SABIO-RK)

Homo sapiens: carboxylesterase (EC 3.1.1.1). Source: Involvement of human blood arylesterases and liver microsomal carboxylesterases in nafamostat hydrolysis (PMID 16702735).
  Nafamostat + H2O => 6-Amidino-2-naphthol + p-Guanidinobenzoic acid; tissue liver; rate law Michaelis-Menten; pH 7.4, 37 °C; Km(Nafamostat) 0.00179 ± 0.00044 M, concentration(unknown compound) 0.29 mg/ml, concentration(Nafamostat) 1e-05 to 0.00156 M, Vmax 4.483e-07 ± 7e-08 mol s^-1 g^-1
  H2O + Nafamostat => p-Guanidinobenzoic acid + 6-Amidino-2-naphthol; tissue liver; inhibited by Phenylmethanesulfonyl fluoride
  Nafamostat + H2O => 6-Amidino-2-naphthol + p-Guanidinobenzoic acid; tissue liver; inhibited by Diisopropyl fluorophosphate
  H2O + Nafamostat => p-Guanidinobenzoic acid + 6-Amidino-2-naphthol; tissue liver; inhibited by Bis-4-nitrophenyl phosphate
Homo sapiens: arylesterase (EC 3.1.1.2). Source: Involvement of human blood arylesterases and liver microsomal carboxylesterases in nafamostat hydrolysis (PMID 16702735).
  Nafamostat + H2O => 6-Amidino-2-naphthol + p-Guanidinobenzoic acid; tissue erythrocyte; rate law Michaelis-Menten; pH 7.4, 37 °C; Vmax 4.633e-06 ± 2.667e-07 M s^-1, Km(Nafamostat) 0.000628 ± 6.9e-05 M, concentration(Nafamostat) 6e-05 to 0.00125 M, Vmax/Km(Nafamostat) 0.007383 s^-1
  H2O + Nafamostat => 6-Amidino-2-naphthol + p-Guanidinobenzoic acid; tissue plasma; rate law Michaelis-Menten; pH 7.4, 37 °C; Vmax/Km(Nafamostat) 0.0003 s^-1, concentration(Nafamostat) 2.5e-05 to 0.002 M, Vmax 2.667e-06 ± 4.667e-07 M s^-1, Km(Nafamostat) 0.00889 ± 0.00179 M